MNXR205360: reaction in the MetaNetX namespace

Reaction: (9Z)-octadecenoyl-CoA + H(+) + O2 + NADPH = linoelaidyl coenzyme A + NADP(+) + 2 H2O
Mass and charge balanced.

The same reaction in each source database:
- VMH HMR_2359: O2 + h + Nicotinamide adenine dinucleotide phosphate - reduced + Octadecenoyl-CoA (n-C18:1CoA) => 2 Water + Nicotinamide adenine dinucleotide phosphate + linoelaidyl coenzyme A
